MNXR202204: reaction in the MetaNetX namespace

Reaction: PMF [side 1] + VO(2+) [side 1] = PMF [side 2] + VO(2+) [side 2]
Mass and charge balanced. Transport between compartments.

The same reaction in each source database:
- Rhea 75007: VO(2+)(out) + H(+)(out) = VO(2+)(in) + H(+)(in)
